Pyridoxine-5'-phosphate oxidase (gene PNPO, UniProt Q9NVS9, HMDBP00674, locus 17q21.32); also called Pyridoxamine-phosphate oxidase

Organism: Homo sapiens
EC: 1.4.3.5
General function: Involved in pyridoxamine-phosphate oxidase activity
Specific function: Catalyzes the oxidation of either pyridoxine 5'-phosphate (PNP) or pyridoxamine 5'-phosphate (PMP) into pyridoxal 5'-phosphate (PLP).
Domains: PNPOx_C (PF10590), Pyridox_oxidase (PF01243)

Reactions:
reaction R00277 (experimental data)
reaction R00278 (experimental data)
reaction R01710 (experimental data)
reaction R01711 (experimental data)

Associated metabolites:
Pyridoxamine 5'-phosphate; Pyridoxal; Pyridoxal 5'-phosphate; Pyridoxine; Pyridoxine 5'-phosphate; Flavin mononucleotide (PMID 17139284, 17016423, 10592235); Ammonia; Oxygen; Pyridoxamine; Water; Hydrogen peroxide

Pathways:
B6 vitamer interconversion; Hypophosphatasia (SMP00503); Vitamin B6 Metabolism (SMP00017); Vitamin B6 metabolism (map00750)

Gene Ontology:
Biological process: pyridoxine biosynthetic process; vitamin B6 metabolic process
Cellular component: cytosol
Function: pyridoxamine-phosphate oxidase activity; oxidoreductase activity; oxidoreductase activity, acting on the ch-nh2 group of donors; oxidoreductase activity, acting on the ch-nh2 group of donors, oxygen as acceptor; catalytic activity; nucleotide binding; binding; fmn binding
Molecular function: FMN binding; pyridoxamine-phosphate oxidase activity
Process: vitamin metabolic process; water-soluble vitamin metabolic process; metabolic process; vitamin b6 metabolic process; pyridoxine metabolic process; pyridoxine biosynthetic process; small molecule metabolic process; oxidation reduction

References:
PMID 14702039, PMID 15489334, PMID 17287340, PMID 12824491, PMID 15772097